Compound: N-Acyl-D-mannosamine 6-phosphate
KEGG compound C00686

[Properties]
- Formula: C7H13NO9PR

[Reactions]
- ATP + N-Acyl-D-mannosamine <=> ADP + N-Acyl-D-mannosamine 6-phosphate (R02650, EC 2.7.1.60)
- N-Acylneuraminate 9-phosphate + Orthophosphate <=> N-Acyl-D-mannosamine 6-phosphate + Phosphoenolpyruvate + H2O (R02769, EC 2.5.1.57)
- N-Acyl-D-mannosamine 6-phosphate <=> N-Acyl-D-glucosamine 6-phosphate (R02770, EC 5.1.3.9)

[Comment]
- Generic compound in reaction hierarchy

[Cross-references]
- PubChem: 3955
- ChEBI: 16173
